Compound: Grevillol
KEGG compound C10800

Properties
- Formula: C19H32O2
- Exact mass: 292.2402
- Mol weight: 292.46

Classification
- Lipids > PK  Polyketides > PK15 Phenolic lipids > PK1503 Alkyl resorcinols and derivatives

Cross-references
- CAS: 5259-01-8
- PubChem: 12983
- ChEBI: 5545
- LIPIDMAPS: LMPK15030011
- KNApSAcK: C00002653
- J-GLOBAL: J13.505D
